Type: synthetic organic

Targets:
- ATR checkpoint kinase [ATR] (inhibitor, inhibition; pIC50 7.7; human; PMID 21552262)
- mechanistic target of rapamycin kinase [MTOR] (inhibitor, inhibition; pIC50 8.2; human; PMID 18606717)
- phosphatidylinositol-4,5-bisphosphate 3-kinase catalytic subunit alpha [PIK3CA] (inhibitor, inhibition; pIC50 8.4; human; PMID 18606717)
- phosphatidylinositol-4,5-bisphosphate 3-kinase catalytic subunit delta [PIK3CD] (inhibitor, inhibition; pIC50 8.1; human; PMID 18606717)
- phosphatidylinositol-4,5-bisphosphate 3-kinase catalytic subunit gamma [PIK3CG] (inhibitor, inhibition; pIC50 8.3; human; PMID 18606717)

Ligand: dactolisib